Left side:
- a very long-chain fatty acyl-CoA [very long-chain fatty acyl-CoA(4−)]: CHEBI:138261; formula C22H31N7O17P3SR, charge -4; SMILES *C(=O)SCCNC(=O)CCNC(=O)[C@H](O)C(C)(C)COP(=O)([O-])OP(=O)([O-])OC[C@H]1O[C@@H](n2cnc3c(N)ncnc32)[C@H](O)[C@@H]1OP(=O)([O-])[O-]
- H2O [water]: CHEBI:15377; formula H2O, charge 0; SMILES O
Right side:
- a very long-chain fatty acid [very long-chain fatty acid anion]: CHEBI:58950; formula CO2R, charge -1; SMILES *C(=O)[O-]
- CoA [coenzyme A(4−)]: CHEBI:57287; formula C21H32N7O16P3S, charge -4; SMILES CC(C)(COP(=O)([O-])OP(=O)([O-])OC[C@H]1O[C@@H](n2cnc3c(N)ncnc32)[C@H](O)[C@@H]1OP(=O)([O-])[O-])[C@@H](O)C(=O)NCCC(=O)NCCS
- H(+) [hydron]: CHEBI:15378; formula H, charge 1; SMILES [H+]
Reaction SMILES (left to right): *C(=O)SCCNC(=O)CCNC(=O)[C@H](O)C(C)(C)COP(=O)([O-])OP(=O)([O-])OC[C@H]1O[C@@H](N2C=NC3=C2N=CN=C3N)[C@H](O)[C@@H]1OP(=O)([O-])[O-].[H]O[H]>>*C(=O)[O-].CC(C)(COP(=O)([O-])OP(=O)([O-])OC[C@H]1O[C@@H](N2C=NC3=C2N=CN=C3N)[C@H](O)[C@@H]1OP(=O)([O-])[O-])[C@@H](O)C(=O)NCCC(=O)NCCS.[H+]
Status: approved, chemically balanced.

Enzymes curated in Swiss-Prot (10 proteins, 4 organisms):
- Homo sapiens (Human): ABCD3, ATP-binding cassette sub-family D member 3 (P28288; physiological direction left-to-right; experimental; PMID:29397936); ABCD1, ATP-binding cassette sub-family D member 1 (P33897; physiological direction left-to-right; experimental; PMID:29397936, PMID:33500543); ABCD2, ATP-binding cassette sub-family D member 2 (Q9UBJ2; physiological direction left-to-right; experimental; PMID:29397936)
- Danio rerio (Zebrafish) (Brachydanio rerio): abcd1, ATP-binding cassette sub-family D member 1 (F1RBC8; by similarity)
- Mus musculus (Mouse): Abcd1, ATP-binding cassette sub-family D member 1 (P48410; physiological direction left-to-right; by similarity); Abcd3, ATP-binding cassette sub-family D member 3 (P55096; physiological direction left-to-right; by similarity); Abcd2, ATP-binding cassette sub-family D member 2 (Q61285; physiological direction left-to-right; by similarity)
- Rattus norvegicus (Rat): Abcd1, ATP-binding cassette sub-family D member 1 (D3ZHR2; physiological direction left-to-right; by similarity); Abcd3, ATP-binding cassette sub-family D member 3 (P16970; physiological direction left-to-right; by similarity); Abcd2, ATP-binding cassette sub-family D member 2 (Q9QY44; physiological direction left-to-right; by similarity)

Literature: PMID:29397936, PMID:33500543

These participants make up RHEA:67072: a very long-chain fatty acyl-CoA + H2O = a very long-chain fatty acid + CoA + H(+)
Gene Ontology function: GO:0052817 very long-chain fatty acyl-CoA hydrolase activity
Specific form of: a fatty acyl-CoA + H2O = a fatty acid + CoA + H(+) (RHEA:16781)
General form of 3 reaction(s):
- tetracosanoyl-CoA + H2O = tetracosanoate + CoA + H(+) (RHEA:40787)
- hexacosanoyl-CoA + H2O = hexacosanoate + CoA + H(+) (RHEA:40791)
- (13Z)-docosenoyl-CoA + H2O = (13Z)-docosenoate + CoA + H(+) (RHEA:83411)
